Pathway figure: Immunology of Inflammatory Bowel Disease: Molecular Mechanisms and Therapeutics
Paper: Immunology of Inflammatory Bowel Disease: Molecular Mechanisms and Therapeutics. Quan Lu, et al. J Inflamm Res. 2022;15:1825-1844. PMC8928114, F4
Automatic matches of the figure's words to Homo sapiens gene names (unchecked): TNF, TRADD, TRAF2, STAT3, IL4R, IL7R, JAK3, JAK1, IL21R, IL23R, TYK2, JAK2

Caption: Currently approved and available immunotherapy strategies for IBD include: four TNF antibody drugs infliximab, Adalimumab, certolizumab, and golimumab. Ustekinumab is human monoclonal IgG antibodies that block the p40 subunit receptor of the IL-12/23 complex. Tofacitinib is a JAK inhibitor in the JAK/STAT pathway.
